Organism: Gallus gallus

Steps in order:

(1) viral dsRNA:TRL3:TICAM1 activates RIP1
2 RIP1 (RIP-1) [cytosol] + viral dsRNA : TLR3 : TICAM1 [endosome membrane] => viral dsRNA : TLR3 : TICAM1 : RIP1 [endosome membrane]
RIP1 is recruited to the activated TLR receptor by binding to TICAM1(TRIF) via its RHIM motif, followed by its polyubiquitination. Polyubiquitination is possibly mediated by TRAF6 that is also recruited to TICAM1 (Cusson-Hermance N et al. 2005). Other E3-ubiquitin ligases - cIAP1 and cIAP2 - have been reported to promote polyubiquitination of RIP proteins (Bertrand MJM et al. 2011).
RIP3 was shown to inhibit TRIF-induced NFkB activation in dose-dependent manner when overexpressed in HEK293T cells by competing with TRIF to bind RIP1 (Meylan E et al. 2004).
Chicken RIP1 protein, confirmed by transcript evidedence, shows 48% amino acid sequence identity with human RIP1.
Where:
  viral dsRNA : TLR3 : TICAM1 = complex of 2 TICAM1(1-735), viral dsRNA:TLR3
  viral dsRNA:TLR3 = complex of 2 TLR3(1-1011), IBV dsRNA intermediate form
  viral dsRNA : TLR3 : TICAM1 : RIP1 = complex of viral dsRNA : TLR3 : TICAM1, 2 RIP1 (RIP-1)
PMID: 16115877, 15814722, 15064760, 21931591, 16246838
Follows, from another pathway: viral dsRNA : TRL3 recruits TICAM1
Leads to: step 2

(2) chicken RIP1 facilitates IKKs complex activation
2 ATP + IKKs_complex (Inhibitor of kappa B kinases) => 2 ADP + activated IKKs complex
Location: cytosol
Catalyst: Activated chicken TAK1 complexes, protein serine/threonine kinase activity (active unit: phosphorylated TAK1 (MAP3K7)) (EC 2.7.11.-)
Positive regulators: viral dsRNA : TLR3 : TICAM1 : RIP1 [endosome membrane]
The IKKs - IkB kinase (IKK) complex serves as the master regulator for the activation of NF-kB by various stimuli. It contains two catalytic subunits, IKK alpha and IKK beta, and a regulatory subunit, IKKgamma/NEMO. The activation of IKK complex and the NFkB mediated antiviral response are dependent on the phosphorylation of IKK alpha/beta at its activation loop and the K63-linked ubiquitination of NEMO[Solt et al 2009; Li et al 2002]. NEMO ubiquitination by TRAF6 is required for optimal activation of IKKalpha/beta. This basic trimolecular complex is referred to as the IKK complex.
Each catalytic IKK subunit has an N-terminus kinase domain, a leucine zipper (LZ) motif, a helix-loop-helix (HLH) and a C-terminus NEMO binding domain (NBD). IKK catalytic subunits are dimerized through their LZ motifs.
IKK beta is the major IKK catalytic subunit for NF-kB activation. Phosphorylation in the activation loop of IKK beta requires Ser177 and Ser181 (data for human proteins) and thus activates the IKK kinase activity, leading to the IkB alpha phosphorylation and NF-kB activation.
Chicken IKK alpha and IKK beta showed 81% and 68% identity to the corresponding human IKK kinases (UniProtKB sequence data using NCBI BLASTP 2.2.20). Multiple sequence alignment of the proteins by ClustalW demonstrated that chicken IKK alpha serine residues 190 and 194 correspond to human Ser176 and Ser180, that are required for the activation. It is unclear what serine residues of chicken IKK beta are involved into the phosphorylation.
Chicken IKK gamma or NEMO is considered as avian lost.[Cormican et al 2009].
Where:
  IKKs_complex (Inhibitor of kappa B kinases) = complex of Inhibitor of NF kappa B kinase(IKKA)_subunit alpha (CHUK), IKBKB(IKK_beta) (RCJMB04_29g15)
  activated IKKs complex = complex of phospho_IKBKB(IKK_beta)_CHICK (RCJMB04_29g15), phospho IKBKA (IKK alpha)_CHICK (CHUK)
  phospho_IKBKB(IKK_beta)_CHICK (RCJMB04_29g15): with 2 x O-phospho-L-serine
  phospho IKBKA (IKK alpha)_CHICK (CHUK): with O-phospho-L-serine at 190, O-phospho-L-serine at 194
  Activated chicken TAK1 complexes = any of pUB-TRAF6:TAB2:TAB3:TAB1:free K63-pUb chain:phospho TAK1, p-IRAK2: pUb_oligo TRAF6 : phospho TAK1 :TAB1 : TAB2/TAB3 : K63linked free pUb chain
  pUB-TRAF6:TAB2:TAB3:TAB1:free K63-pUb chain:phospho TAK1 = complex of 2 K63_polyubiquitin chain, 2 pUb_TRAF6, 2 TAB2 (ENSGALP00000020155), 2 TAB3 (MAP3K7IP3), 2 TAB1 (RCJMB04_15c17), 2 phosphorylated TAK1 (MAP3K7)
  pUb_TRAF6 = complex of TRAF6, K63_polyubiquitin chain
  phosphorylated TAK1 (MAP3K7): with 2 x O-phospho-L-threonine
  p-IRAK2: pUb_oligo TRAF6 : phospho TAK1 :TAB1 : TAB2/TAB3 : K63linked free pUb chain = complex of 2 free K63_polyubiquitin chain, 2 TAB1 (RCJMB04_15c17), 2 chicken TAB2/TAB3, pUb oligo TRAF6 : p-IRAK2, 2 phosphorylated TAK1 (MAP3K7)
  chicken TAB2/TAB3 = any of TAB2 (ENSGALP00000020155), TAB3 (MAP3K7IP3)
  pUb oligo TRAF6 : p-IRAK2 = complex of phosphorylated IRAK2 (RCJMB04_29d24), 3 K63 linked pUb TRAF6
  phosphorylated IRAK2 (RCJMB04_29d24): with 2 x phosphorylated residue
  K63 linked pUb TRAF6 = complex of K63-linked Ub TRAF6, K63 polyubiquitin chain
  K63-linked Ub TRAF6: with ubiquitinylated lysine
PMID: 16115877, 12221085, 17332413, 15145317, 19666475, 19539094
Leads to: step 3

(3) activated IKKs phosphorylates IkB alpha causing the NFkB complex to dissociate from the phospho-IkB
2 ATP + IkB alpha : NFkB complex => 2 ADP + phosphorylated IkB_alpha (NFKBIA) + NFkB complex(p50/p65)
Location: cytosol
Catalyst: activated IKKs complex, protein serine/threonine kinase activity (active unit: phospho_IKBKB(IKK_beta)_CHICK (RCJMB04_29g15)) (EC 2.7.11.-)
The phosphorylation and ubiquitination of IkB kinase complex is mediated by two distinct pathways, either the classical or alternative pathway. In the classical NF-kB signaling pathway, the activated IKK complex, predominantly acting through IKK beta in an IKK gamma-dependent manner, catalyzes the phosphorylation of IkBs (at sites corresponding to Ser32 and Ser36 of human IkB-alpha or Ser19 and Ser22 of human IkB-beta), polyubiquitination (at sites corresponding to Lys21 and Lys22 of human IkB-alpha) and subsequent degradation by the 26S proteasome. The K-48 ubiquitination is mediated by the E2 ubiquitin ligases (or SCFs) formed by three subunits: Skp1, Cul A (Cdc53), and one of many F-box proteins.
Chicken IkB-alpha shows 71% identity to the human IkB alpha kinase. Multiple sequence alignment of the human and chicken IKB-alpha showed that chicken Ser36 and Ser40 correspond to human Ser32 and Ser 36 mentioned above.
There is insufficient data for chicken IkB beta to make a comparison with other species.
Where:
  IkB alpha : NFkB complex = complex of NFkB1_p50, IkB_alpha (NFKBIA), REL_A (RELA)
  phosphorylated IkB_alpha (NFKBIA): with O-phospho-L-serine at 36, O-phospho-L-serine at 40
  NFkB complex(p50/p65) = complex of NFkB1_p50, REL_A (RELA)
PMID: 17047224
Follows, from another pathway: Phosphorylation of IKKs complex by activated TAK1; p-IRAK2- TRAF6 dissociates from the activated TRL7 or 21; Phosphorylation of IKKs complex mediated by MEKK1
Leads to: step 4

(4) Released NFkB complex migrates to the nucleus and turns on transcription
NFkB complex(p50/p65) [cytosol] => NFkB complex(p50/p65) [nucleoplasm]
NFkB is a family of transcription factors that play pivotal roles in immune, inflammatory, and antiapoptotic responses. There are five NF-kB/Rel family members, p65 (RelA), RelB, c-Rel, p50/p105 (NF-kappa-B1) and p52/p100 (NF-kappa-B2). All members of the NFkB family contain a highly conserved DNA-binding and dimerization domain called Rel-homology region (RHR). The RHR is responsible for homo- or heterodimerization. Therefore, NF-kappa-B exists in unstimulated cells as homo or heterodimers; the most common heterodimer is p65/p50. NF-kappa-B is sequestered in the cytosol of unstimulated cells through the interactions with a class of inhibitor proteins called IkBs, which mask the nuclear localization signal of NF-kB and prevent its nuclear translocation. Various stimuli induce the activation of the IkB kinase (IKK) complex, which then phosphorylates IkBs. The phosphorylated IkBs are ubiquitinated and then degraded through the proteasome-mediated pathway. The degradation of IkBs releases NF-kappa-B and and it can be transported into nucleus where it induces the expression of target genes.
Chicken NFkB p105 (precursor of p50) subunit and NFkB p65 subunit showed 71% and 51% identity to the corresponding human NFkB subunits (UniProtKB sequence data using NCBI BLASTP 2.2.20).
PMID: 15371334, 16056267, 15145317

Genes (14): CHUK, ENSGALP00000020155, MAP3K7, MAP3K7IP3, NFKB1, NFKBIA, RCJMB04_15c17, RCJMB04_29d24, RCJMB04_29g15, RELA, RIP-1, TICAM1, TLR3, TRAF6

Name of the pathway: NFkB activation mediated by RIP1 complexed with activated TLR3
Reactome R-GGA-434131

Parent pathway: TLR3 cascade

Receptor-interacting protein 1 (RIP1) mediates the activation of proinflammatory cytokines via intermediate induction of IKK complex in NFkB pathways [Ea et al. 2006]. Poly(I-C) treatment stimulated the recruitment of RIP1, TRAF6, and TAK1 to the TLR3 receptor complex in human embryonic kidney HEK293 transfected with FLAG-tagged TLR3 [Cusson-Hermance et al. 2005]. RIP1 was shown to be dispensable for TRIF-dependent activation of IRF3, which occurs in a TRIF/TBK1/IKKi-dependent manner [Cusson-Hermance et al. 2005, Sato et al. 2003]
PMID: 16115877, 15064760, 1533881